A compound

[Properties]
  Formula: C15H15NO2
  Exact mass: 241.1103
  Mol weight: 241.28

Name of this compound: Mefenamic acid
KEGG compound C02168

[Comment]
  Same as: D00151

[Cross-references]
  CAS: 61-68-7
  PubChem: 5243
  ChEBI: 174348 6717
  PDB-CCD: ID8[PDBj]
  J-GLOBAL: J2.344B
